# MRAS-SCRIB-SHOC2 complex

Organism: Homo sapiens
Source: CORUM
Cell line: HEK293T cells
Purification: anti tag coimmunoprecipitation
Reference: PMID 24211266

In the presence of active MRAS, the SHOC2-SCRIB complex has the ability to positively and negatively regulate the ERK pathway and thus has antagonistically bifunctional or paradoxical properties.

Subunits (3):
- SCRIB (scribble planar cell polarity protein): Protein scribble homolog
- SHOC2 (SHOC2 leucine rich repeat scaffold protein): Leucine-rich repeat protein SHOC-2
- MRAS (muscle RAS oncogene homolog): Ras-related protein M-Ras

Functions: regulation of MAPK cascade
Disease: SHOC2 and MRAS form a complex with SCRIB, a polarity protein with tumor suppressor properties.
